EC 1.14.15 (BRENDA)
MetaCyc pathways: 4-nitrotoluene degradation I; adamantanone degradation; astaxanthin biosynthesis (flowering plants); candicidin biosynthesis; carbon tetrachloride degradation I; chaxamycin biosynthesis; ecdysone and 20-hydroxyecdysone biosynthesis; hectochlorin biosynthesis; leinamycin biosynthesis; myxol-2' fucoside biosynthesis; neopentalenoketolactone and pentalenate biosynthesis; pentalenolactone biosynthesis; pyrrolomycin biosynthesis; rifamycin B biosynthesis; saliniketal A biosynthesis; tylosin biosynthesis
KEGG pathways: Microbial metabolism in diverse environments